MNXR204666: reaction in the MetaNetX namespace

Reaction: NADH + trans-3-cis-7-myristoleoyl-[acyl-carrier protein] = cis-tetradec-7-enoyl-[acyl-carrier protein] (n-C14:1) + NAD(+)
Not balanced or not checked.

The same reaction in each source database:
- VMH EAR141x: h + Nicotinamide adenine dinucleotide - reduced + trans-3-cis-7-myristoleoyl-[acyl-carrier protein] => Nicotinamide adenine dinucleotide + cis-tetradec-7-enoyl-[acyl-carrier protein] (n-C14:1)
